MNXR194705: reaction in the MetaNetX namespace

Reaction: S-adenosyl-L-homocysteine (MNXM1102167) + N(6)-methyl-L-lysyl(37)-[histone H3] (MNXM1135073) = L-lysyl(37)-[histone H3] (MNXM1135072) + S-adenosyl-L-methionine (MNXM1363767)
Not balanced or not checked.
Compounds:
- S-adenosyl-L-homocysteine (MNXM1102167; chebi:57856), C14H20N6O5S, charge 0, SMILES NC1=NC=NC2=C1N=CN2[C@@H]1O[C@H](CSCC[C@H]([NH3+])C(=O)[O-])[C@@H](O)[C@H]1O
- N(6)-methyl-L-lysyl(37)-[histone H3] (MNXM1135073; rheaG:17190)
- L-lysyl(37)-[histone H3] (MNXM1135072; rheaG:17189)
- S-adenosyl-L-methionine (MNXM1363767; chebi:59789), C15H23N6O5S, charge 1, SMILES C[S+](CC[C@H]([NH3+])C(=O)[O-])C[C@H]1O[C@@H](N2C=NC3=C2N=CN=C3N)[C@H](O)[C@@H]1O

The same reaction in each source database:
- Rhea 67112: L-lysyl(37)-[histone H3] + S-adenosyl-L-methionine = N(6)-methyl-L-lysyl(37)-[histone H3] + S-adenosyl-L-homocysteine + H(+)
